versipelostatin biosynthetic gene cluster from Streptomyces versipellis (MIBiG BGC0001204)

Organism: Streptomyces versipellis (NCBI taxon 67375)
Biosynthetic class: PKS
Locus: LC006086.1, positions 6818-115042
Annotation: completeness unknown, quality questionable.

Compounds
- versipelostatin: C61H94O17, 1098.6491 Da; SMILES [H][C@@]1(C[C@H](O)[C@]([H])(O[C@]2([H])C[C@@H](OC)[C@]([H])(O[C@@]3([H])C[C@H](O)[C@H](O)[C@@H](C)O3)[C@@H](C)O2)[C@@H](C)O1)O[C@H]1C(C)CCCC2(C)C=C(C)C(C)CC22OC(=O)C(=C2O)C(=O)C2(CC)C3C(C)C(=O)CC(O)C3C=C(C)C2\C(CC)=C\C(CO)CC1C; bioactivity: cytotoxic; database ids npatlas:NPA011256, pubchem:73348086

Genes, in cluster order
- vstD (BAQ21932.1; 405 aa, + strand): putative cytochrome P450 hydroxylase. predicted role: biosynthetic, additional; domains p450
- vstE (BAQ21933.1; 87 aa, + strand): putative ferredoxin. predicted role: other
- vstB1 (BAQ21934.1; 288 aa, + strand): putative TDP-sugar reductase. predicted role: biosynthetic, additional; domain order NAD_binding_4
- vstB2 (BAQ21935.1; 195 aa, - strand): putative TDP-sugar 3,5-epimerase. predicted role: biosynthetic, additional; domains dTDP_sugar_isom
- vstF (BAQ21936.1; 349 aa, - strand): putative 3-oxoacyl-(acyl carrier protein) synthase III. predicted role: biosynthetic, additional; domains fabH
- vstG (BAQ21937.1; 146 aa, + strand): hypothetical protein. domain order Polyketide_cyc2
- vstH (BAQ21938.1; 419 aa, - strand): putative glycosyltransferase. predicted role: biosynthetic, additional; domains MGT
- vstA1 (BAQ21939.1; 8893 aa, + strand): putative type I polyketide synthase. predicted role: biosynthetic; domain order PKS_KS(Hybrid-KS) - PKS_AT - PKS_PP - PKS_KS(Modular-KS) - PKS_AT - PKS_DH - PKS_KR - PKS_PP - PKS_KS(Modular-KS) - PKS_AT - PKS_DH - PKS_KR - ACP - PKS_KS(Modular-KS) - PKS_AT - PKS_DH - PKS_ER - PKS_KR - PKS_PP - PKS_KS(Modular-KS) - PKS_AT - PKS_DH - PKS_ER - PKS_KR - PKS_PP - PKS_Docking_Cterm
- vstA2 (BAQ21940.1; 7529 aa, + strand): putative Type I polyketide synthase. predicted role: biosynthetic; domain order PKS_Docking_Nterm - PKS_KS(Modular-KS) - PKS_AT - PKS_DH - PKS_KR - ACP - PKS_KS(Modular-KS) - PKS_AT - PKS_DH - PKS_ER - PKS_KR - PKS_PP - PKS_KS(Modular-KS) - PKS_AT - PKS_DH - PKS_KR - PKS_PP - PKS_KS(Modular-KS) - PKS_AT - PKS_DH - PKS_KR - PKS_PP - PKS_Docking_Cterm
- vstI (BAQ21941.1; 403 aa, - strand): putative Glycosyl transferase. predicted role: biosynthetic, additional; domains MGT
- vstB3 (BAQ21942.1; 331 aa, - strand): putative TDP-sugar 2,3-reductase. predicted role: biosynthetic, additional
- vstB4 (BAQ21943.1; 249 aa, - strand): putative NDP-sugar 4-ketoreductase. predicted role: biosynthetic, additional; domains RmlD_sub_bind
- vstB5 (BAQ21944.1; 516 aa, - strand): putative TDP-sugar 2,3-dehydratase
- vstJ (BAQ21945.1; 142 aa, + strand): [4+2]-cycloaddition catalyzing enzyme
- vstA3 (BAQ21946.1; 3589 aa, + strand): putative type I polyketide synthase. predicted role: biosynthetic; domain order PKS_KS(Modular-KS) - PKS_AT - PKS_DH - PKS_KR - PKS_PP - PKS_KS(Modular-KS) - PKS_AT - PKS_DH - PKS_KR - PKS_PP - PKS_Docking_Cterm
- vstA4 (BAQ21947.1; 3617 aa, + strand): putative type I polyketide synthase. predicted role: biosynthetic; domain order PKS_Docking_Nterm - PKS_KS(Modular-KS) - PKS_AT - PKS_DH - PKS_KR - ACP - PKS_KS(Modular-KS) - PKS_AT - PKS_DH - PKS_KR - ACP - PKS_Docking_Cterm
- vstA5 (BAQ21948.1; 1571 aa, + strand): putative type I polyketide synthase. predicted role: biosynthetic; domain order PKS_Docking_Nterm - PKS_KS(Modular-KS) - PKS_AT - PKS_KR - ACP
- vstK (BAQ21949.1; 514 aa, + strand): putative FAD-dependent oxidoreductase. predicted role: biosynthetic, additional
- vstB6 (BAQ21950.1; 378 aa, - strand): putative sugar O-methyltransferase
- vstC5 (BAQ21951.1; 343 aa, - strand): putative 3-oxoacyl-ACP synthase III. predicted role: biosynthetic, additional; domains fabH
- vstC4 (BAQ21952.1; 362 aa, - strand): putative dehydratase
- vstC3 (BAQ21953.1; 276 aa, - strand): putative acyltransferase
- vstC2 (BAQ21954.1; 75 aa, - strand): putative acyl carrier protein
- vstC1 (BAQ21955.1; 630 aa, - strand): putative FKbH-like protein. predicted role: biosynthetic, additional; domain order FkbH
- vstL (BAQ21956.1; 458 aa, - strand): putative crotonyl-CoA reductase. predicted role: biosynthetic, additional; domain order PKS_ER
- vstR1 (BAQ21957.1; 260 aa, - strand): putative SARP family regulator. predicted role: regulatory
- vstM (BAQ21958.1; 242 aa, - strand): putative type II thioesterase. predicted role: biosynthetic, additional; domain order Thioesterase
- vstN (BAQ21959.1; 84 aa, - strand): hypothetical protein
- vstR2 (BAQ21960.1; 896 aa, - strand): putative transcriptional regulator. predicted role: regulatory
- vstO (BAQ21961.1; 164 aa, - strand): hypothetical protein
- vstP (BAQ21962.1; 589 aa, - strand): putative dehydrogenase. predicted role: biosynthetic, additional
- vstQ (BAQ21963.1; 86 aa, + strand): hypothetical protein
- vstB7 (BAQ21964.1; 355 aa, + strand): putative glucose-1-phosphate thymidylyltransferase. predicted role: biosynthetic, additional; domains NTP_transf_3
- vstB8 (BAQ21965.1; 328 aa, + strand): putative TDP-sugar 4,6-dehydratase. predicted role: biosynthetic, additional; domain order NAD_binding_4
- vstR3 (BAQ21966.1; 161 aa, + strand): putative regulator. predicted role: regulatory

References: PMID 25551461